4-beta-glucopyranosyl-(2-furyl)-5-methy-1,2-glucopyranoside phenylmethanone
Bos taurus, Comparative Toxicogenomics Database, MeSH C548271

4-beta-glucopyranosyl-(2-furyl)-5-methy-1,2-glucopyranoside phenylmethanone results in decreased activity of protein:
- XDH (PMID 19545057)
